Reaction: H2O + 1-Octadecyllysophosphatidic cid <-> Phosphate + 1-O-Octadecyl-sn-glycerol (SABIO-RK)

Homo sapiens: lipid-phosphate phosphatase (EC 3.1.3.76).
  1-Octadecyllysophosphatidic cid + H2O => 1-O-Octadecyl-sn-glycerol + Phosphate; rate law Michaelis-Menten; recombinant; pH 7, 37 °C; Km(1-Octadecyllysophosphatidic cid) 2.35e-05 ± 3e-06 M, concentration(Mg2+) 0.001 M, Vmax/Km(1-Octadecyllysophosphatidic cid) 0.1217 l g^-1 s^-1, Vmax 2.852e-06 ± 1.7e-07 mol s^-1 g^-1, concentration(1-Octadecyllysophosphatidic cid) 1e-06 to 8e-05 M